Reaction: PMF [side 1] + Atorvastatin-acid [side 1] = PMF [side 2] + Atorvastatin-acid [side 2]
Mass and charge balanced. Transport between compartments.

The same reaction in each source database:
- BiGG: H+ [cytosol] + Atorvastatin-acid [cytosol] = H+ [extracellular] + Atorvastatin-acid [extracellular]
- VMH: h [extracellular] + atorvastatin-acid [extracellular] => h [cytosol] + atorvastatin-acid [cytosol]

Names: Uptake of atorvastatin by enterocytes by MCT1

Source identifiers: BiGG ATVACIDMCTtu, VMH ATVACIDMCTtu
MetaNetX MNXR154822
